SynGO synapse annotation of Rps26
Organism: Mus musculus
Type: Gene Ontology causal activity model
Rationale: 14/5/2018 Pim rule: NAS_CPLX_2 rationale: Polyribosomes are present in dendritic spines (PMID:12165474, electron microscopy). The ribosome is the central holoenzyme in the process of "translation (GO:0006412)". RS26 is a generally accepted constituent of the ribosome that together with other ribosomal subunits contributes to the intrinsic activity of the ribosomal complex.. No functions of RS26 are known independent from the ribosomal complex. Inference to term "translation (GO:0006412)" occurs_in "postsynapse (GO:0098794:)" is trivial. C_ref CC: PMID:12165474 (dendritic spine head) P_inf CC: SynGO ID #3211 P_inf CC additional: - Distler et al.(2014), PMID:25211037, Table S1, prep:synapse Complex membership: RS26 protein is a fixed member of the 40S ribosomal subunit complex. - Shown in crystal structure (PMID:28138070, see Fig.1, name: es26) - GO annotations to "structural constituent of ribosome (GO:0003735)" (ISO and IEA). Experimental description: "In-depth protein profiling of the postsynaptic density from mouse hippocampus using data-independent acquisition proteomics."
Gene products: Rps26

Annotated activities:
1. activity of Rps26 [author statement without traceable support: PMID 25211037]
   part of: translation at postsynapse [PMID 25211037]